# AraC family transcriptional regulator, transposon Tn10 TetD protein
KEGG ortholog K19056
Symbol: tetD
